Pathway: coenzyme F0 biosynthesis
Organism: Methanoculleus marisnigri (strain ATCC 35101 / DSM 1498 / JR1)

Class: Cofactor biosynthesis

Member: 7,8-didemethyl-8-hydroxy-5-deazariboflavin synthase, gene cofG (Memar_1838), UniProt A3CWL4, EC 4.3.1.32
  5-amino-5-(4-hydroxybenzyl)-6-(D-ribitylimino)-5,6-dihydrouracil + S-adenosyl-L-methionine = 7,8-didemethyl-8-hydroxy-5-deazariboflavin + 5'-deoxyadenosine + L-methionine + NH4(+) + H(+) [RHEA:55204]
  Cofactors: [4Fe-4S] cluster
  Function: Catalyzes the radical-mediated synthesis of 7,8-didemethyl-8-hydroxy-5-deazariboflavin from 5-amino-5-(4-hydroxybenzyl)-6-(D-ribitylimino)-5,6-dihydrouracil.
  Evidence for the pathway: by sequence model
Member: 5-amino-6-(D-ribitylamino)uracil--L-tyrosine 4-hydroxyphenyl transferase, gene cofH (Memar_0048), UniProt A3CRI3, EC 2.5.1.147
  5-amino-6-(D-ribitylamino)uracil + L-tyrosine + S-adenosyl-L-methionine = 5-amino-5-(4-hydroxybenzyl)-6-(D-ribitylimino)-5,6-dihydrouracil + 2-iminoacetate + 5'-deoxyadenosine + L-methionine + H(+) [RHEA:55200]
  Cofactors: [4Fe-4S] cluster
  Function: Catalyzes the radical-mediated synthesis of 5-amino-5-(4-hydroxybenzyl)-6-(D-ribitylimino)-5,6-dihydrouracil from 5-amino-6-(D-ribitylamino)uracil and L-tyrosine.
  Evidence for the pathway: by sequence model
